UMP biosynthesis via salvage pathway in Pseudomonas putida (strain GB-1)

Class: Pyrimidine metabolism

Sub-pathway: UMP from uracil
Step 1 of 1: Uracil phosphoribosyltransferase, gene upp (PputGB1_0787), UniProt B0KNF7, EC 2.4.2.9
  UMP + diphosphate = 5-phospho-alpha-D-ribose 1-diphosphate + uracil [RHEA:13017]
  Cofactors: Mg(2+)
  Regulation: Allosterically activated by GTP.
  Evidence for the pathway: by sequence model
